Curated chemical-gene interactions, Comparative Toxicogenomics Database
Organism: Homo sapiens

The compound results in increased cleavage of protein:
- CASP3, CASP9 (PMID 34560126)

Compound: lamellarin L (MeSH C408387)
